A compound

Properties
Formula: C4H6N2O3R2

Reactions
[Acetyl-CoA carboxylase] phosphate + H2O <=> this compound + Orthophosphate (R03273, EC 3.1.3.44)

This compound is [Acetyl-CoA carboxylase].
KEGG compound C01139

Comment
Generic compound in reaction hierarchy

Cross-references
PubChem: 4370
